Enzyme: TBK1
Species: Mus musculus
Database: iPTMnet
Note: the organism is that of the substrates

Substrates (phosphorylation sites) (4):
- Akt1 (Akt serine/threonine kinase 1): S473 (UniProt); T308 (UniProt); PMID 12783884, 15753085
- Mtor (mechanistic target of rapamycin kinase): S2159 (UniProt); PMID 29150432
- Nfkbia (nuclear factor of kappa light polypeptide gene enhancer in B cells inhibitor, alpha): S36 (UniProt); PMID 7878466
- Sting1 (stimulator of interferon response cGAMP interactor 1): S357 (UniProt); S365 (UniProt); PMID 25636800
